Relations of Homo sapiens RBP1 in Comparative Toxicogenomics Database, through Pathway Commons
Pathway Commons computed the links between genes from records about chemicals. Many just mean that two genes share a chemical or a treatment in the cited papers.

RBP1 catalyses a step that precedes the step catalysed by CYP1B1 [PMID 15258110, 16150442]; DHRS9 [PMID 11304534, 16150442]; RPE65 [PMID 16150442, 16828753]; SDR16C5 [PMID 16150442, 18926804, 27793605].
RBP1 changes the state of ALB [PMID 16150442, 17184834]; APOD [PMID 16150442, 16461020]; FN1 [PMID 16150442, 17225872]; PTGDS [PMID 16150442, 16461020]; PTK2 [PMID 16150442, 16531423, 17618090, 17942326]; RBP4 [PMID 16150442, 16461020, 16762690, 18316031, 21591606]; TTR [PMID 16150442, 21591606].
RBP1 has its expression controlled by NOG [PMID 27188386]; TGFB1 [PMID 30165855].
RBP1 has its state changed by ABCC1 [PMID 12018890, 23052202, 26598702]; ALDH1A1 [PMID 10559215, 17079450, 27793605]; ALDH1A2 [PMID 10862743, 12547725, 16166285, 16368932, 16818722, 16982809 and 4 more]; ALDH1A3 [PMID 16207763, 16836633, 17079450, 17473173, 17526768, 18831967 and 1 more]; AQP9 [PMID 15336539, 16968895, 19100828, 23563754, 25953102, 26598702]; CSF3 [PMID 22940758, 26598702]; CYP26A1 [PMID 17079450, 18059332]; CYP26B1 [PMID 17079450, 29379198]; HCAR2 [PMID 16386710, 17079450]; HCAR3 [PMID 16386710, 17079450]; HMOX1 [PMID 17079450, 21660147]; PPARG [PMID 17079450]; PTGDS [PMID 16386710, 17079450]; PTGS1 [PMID 16386710, 17079450]; RDH10 [PMID 16982809, 17079450]; RPE65 [PMID 16026160, 16828753, 17868371]; SDR16C5 [PMID 17079450, 27793605]; SLC2A1 [PMID 17064664, 26598702].
RBP1 is affected by 17alpha-ethynylestradiol [PMID 15834898, 17161848, 18936297, 26865667]; 17beta-estradiol [PMID 19484750, 20106945, 20660070, 21632981, 23019147, 30165855]; 3-cyanoalanine [PMID 28157488]; 4-\{[(5,5,8,8-tetramethyl-5,6,7,8-tetrahydronaphthalen-2-yl)carbonyl]amino\}benzoic acid [PMID 16982809]; 5-aza-2'-deoxycytidine [PMID 16367923, 17079450]; 5-fluorouracil [PMID 15352031]; 8-Br-cAMP [PMID 22079614]; Acetylglucosamine [PMID 18047607]; Arsenic [PMID 32525701]; Arsenic Trioxide [PMID 26598702]; Gold [PMID 29705079]; Lactic Acid [PMID 30851411]; Rosiglitazone [PMID 16982809]; Vitamin E [PMID 19244175]; aflatoxin B1 [PMID 20106945, 21632981, 27153756]; aldehyde [PMID 25014914]; all-trans-retinal; all-trans-retinoic acid [PMID 7556191, 16012519, 16249480, 16505366, 16604517, 17079450 and 7 more]; all-trans-retinol [PMID 16793012]; benzo[a]pyrene [PMID 20106945, 21632981, 21964900, 22228805, 22316170, 27901495 and 1 more]; bisphenol A [PMID 37567409]; butanal [PMID 26079696]; carbamazepine [PMID 25979313]; chloropicrin [PMID 26352163]; cisplatin [PMID 21151649, 24280081, 27392435].
RBP1 is affected by clofibric acid [PMID 21214675]; copper(II) sulfate [PMID 19549813]; cyclosporin A [PMID 20106945, 25562108, 27989131]; diallyl trisulfide [PMID 28157488]; dicrotophos [PMID 28302478]; diethylstilbestrol [PMID 19371625]; dioxygen [PMID 28157488]; dorsomorphin [PMID 27188386]; doxorubicin [PMID 29803840]; fonofos [PMID 22847954]; formaldehyde [PMID 27664576]; genistein [PMID 19371625, 26865667]; methylarsonous acid [PMID 24625837]; methylmercury chloride [PMID 28001369, 34089799]; nickel atom [PMID 12540486, 24768652]; panobinostat [PMID 26272509, 27188386]; paracetamol [PMID 29067470, 33387578]; parathion [PMID 22847954]; pentanal [PMID 26079696]; phenylmercury acetate [PMID 26272509, 27188386]; potassium dichromate [PMID 23718831]; progesterone [PMID 20660070]; propanal [PMID 26079696]; quercetin [PMID 21632981]; sunitinib [PMID 31533062].
RBP1 is affected by terbufos [PMID 22847954]; thapsigargin [PMID 29453283]; trichostatin A [PMID 24935251, 26272509, 27188386]; tris(2-butoxyethyl) phosphate [PMID 29024780]; tunicamycin [PMID 22378314]; urethane [PMID 28818685]; valproic acid [PMID 23179753, 24383497, 24935251, 25979313, 26272509, 27188386 and 3 more]; vorinostat [PMID 26272509, 27188386]; zearalenone [PMID 19371625].
RBP1 is in a complex with H4C1; H4C11; H4C12; H4C13; H4C14; H4C15; H4C16; H4C2; H4C3; H4C4; H4C5; H4C6; H4C8; H4C9; RARB.